MRTFA: pathway-derived functional interactions
Reactome functional interaction network. Organism: Homo sapiens.

MRTFA acts on [activation, same complex, shared input] SCAI.
MRTFA is acted on by [activation, shared input] DIAPH1.
MRTFA is acted on by [activation] CFL1.
MRTFA is acted on by [catalysis, shared input] SUMO1, UBE2I.
MRTFA is acted on by [expression control] PBX3, TCF7L2.
MRTFA is functionally linked, without direction, to [same complex, same reaction, shared input] SRF.
MRTFA is functionally linked, without direction, to [same complex, shared input] ACTB, ACTG1.
MRTFA is functionally linked, without direction, to [same complex] ACTA1.
MRTFA is functionally linked, without direction, to [shared input] EVL, RHOA.